L-Palmitoylcarnitine (cpd01915) in ModelSEED biochemistry

formula C23H45NO4, charge 0, mass 399.0; SMILES CCCCCCCCCCCCCCCC(=O)O[C@H](CC(=O)[O-])C[N+](C)(C)C; InChIKey XOMRRQXKHMYMOC-OAQYLSRUSA-N

Synonyms: (3R)-3-(hexadecanoyloxy)-4-(trimethylazaniumyl)butanoate; (3R)-3-hexadecanoyloxy-4-(trimethylammonio)butanoate; (3R)-3-palmitoyloxy-4-(trimethylammonio)butanoate; O-hexadecanoyl-L-carnitine; O-palmitoyl-L-carnitine; Hexadecanoyl-L-carnitine; Hexadecenoyl carnitine; L-Carnitine palmitoyl ester

KEGG C02990; MetaCyc CPD-419; ChEBI 17490; BiGG pmtcrn

Formed in:
- Palmitoyl-CoA + Carnitine <=> CoA + L-Palmitoylcarnitine (rxn01409, EC 2.3.1.21)
- Carnitine [outside] + L-Palmitoylcarnitine [inside] <=> Carnitine [inside] + L-Palmitoylcarnitine [outside] (rxn52856)